Mechanisms controlling AC activity, showing probes for each step in the pathway: isoproterenol for the BAR, glucagon for the glucagon receptor, NaF for the G-proteins, and forskolin for AC itself
Neonatal Dexamethasone Treatment Leads to Alterations in Cell Signaling Cascades Controlling Hepatic and Cardiac Function in Adulthood. Abayomi A. Adigun, et al. Neurotoxicol Teratol. ;32(2):193-199. PMC2838927, F1

Mechanisms controlling AC activity, showing probes for each step in the pathway: isoproterenol for the βAR, glucagon for the glucagon receptor, NaF for the G-proteins, and forskolin for AC itself. Both βARs and glucagon receptors enhance AC activity through the stimulatory G-protein, Gs, whereas m2AChRs inhibit AC through mediation of the inhibitory protein, Gi.

Candidate Homo sapiens genes, from OCR of the figure and alias matching: ADRB2, NR1H4, BFAR, ATP8A2, CXCL8
